Pathway figure: AKI can initiate the onset of progressive renal disease
Paper: ‘Biologic memory’ in response to acute kidney injury: cytoresistance, toll-like receptor hyper-responsiveness and the onset of progressive renal disease. Richard A. Zager. Nephrol Dial Transplant. 2013 Aug;28(8):1985-1993. PMC3765022, FIGURE 4:
Automatic matches of the figure's words to Homo sapiens gene names (unchecked): EDN1, HMOX1, TNF, TGFB1, IL10

Caption: AKI can initiate the onset of progressive renal disease. This figure depicts three potential pathways by which ischemic AKI may initiate progressive renal disease. As shown at the right-hand-side of the illustration, histone remodeling can lead to progressive activation of pro-inflammatory and pro-fibrotic genes (as depicted in Fig. ). Additionally histone modifications, e.g. at the HMG CoA reductase gene, can lead to progressive lipid accumulation, which is known to exert pro-inflammatory effects. A second post-ischemic event is the induction of microvascular injury, setting the stage for ongoing tissue hypoxia. This pathway is intensified by a persistent up-regulation of the ET-1 gene, and that of its ETA receptor, which facilitates ongoing hypoxic/ischemic tissue damage. Finally, there is a relative failure of counter-regulatory mechanisms, most notably of IL-10 and HO-1, leaving pro-inflammatory/pro-fibrotic pathways relatively unopposed. As a consequence, progressive nephron loss, declining renal mass and ultimately end-stage kidney disease can result.
